Type: protein
Organism: Homo sapiens

Targets:
1. [this protein] is a component of RAGAC (complex). PMID 20381137
2. [this protein] is a component of RAGAD (complex). PMID 20381137

Regulator: RRAGA
Identifier: Q7L523
Protein name: Ras-related GTP-binding protein A